Possible Homo sapiens genes, matched automatically to the figure's text: KDR, NMUR1, PLCG1, AKT3, AKT1, AKT2

Caption: A model of essential function of G protein in VEGF signaling during angiogenesis. We hypothesize that the heterotrimeric G-protein, composed of α, β, and γ2 subunits, is essential for the activation of PLCγ1 and AKT in the VEGF signaling pathway.
Paper: Zebrafish G protein γ2 is required for VEGF signaling during angiogenesis. TinChung Leung, et al. Blood. 2006 Jul 1;108(1):160-166. PMC1895829, F5
Pathway figure: A model of essential function of G protein in VEGF signaling during angiogenesis
